Curated model of A. baumannii ATCC 19606 (BioModels MODEL2406250008): c19:0)
Organism: Acinetobacter baumannii ATCC 19606 = CIP 70.34 = JCM 6841
1 reaction and 8 genes.

- Propanoyl-[acyl-carrier protein] + 8 Malonyl-[acyl-carrier protein] + 16 NADPH => 16 NADP+ + Nonadecanoyl-[acyl-carrier protein] + 8 CO2 + 8 Acyl-carrier protein in the cytoplasm. synthesis of nonadecanoyl-[acyl-carrier protein] (EC 1.1.1.100, 1.3.1.9, 2.3.1.41, 2.3.1.180, 4.2.1.-), encoded by PROKKA_03462 and PROKKA_00604 and (PROKKA_03267 or PROKKA_02588 or PROKKA_02772 or PROKKA_00377) and PROKKA_00091 and PROKKA_02657.

Genes: PROKKA_03462, PROKKA_00604, PROKKA_03267, PROKKA_02588, PROKKA_02772, PROKKA_00377, PROKKA_00091, PROKKA_02657